CMP-N-acetylneuraminate biosynthesis I (eukaryotes)

Organisms with evidence: Homo sapiens, Mus musculus, Rattus norvegicus
Source: MetaCyc

Steps:
1. N-acetyl-D-mannosamine + ATP => H+ + N-acetyl-D-mannosamine 6-phosphate + ADP (EC 2.7.1.60; NANK-RXN)
   enzyme: N-acetylmannosamine kinase [Escherichia coli], encoded by nanK (b3222); located in cytosol
   enzyme: N-acetylmannosamine kinase [Rattus norvegicus], encoded by Gne (O35826)
   enzyme: N-acetylmannosamine kinase [Salmonella enterica], encoded by nanK (STM3336); activated by Mg2+ (allosteric); located in cytosol
2. phosphoenolpyruvate + N-acetyl-D-mannosamine 6-phosphate + H2O => N-acetyl-β-neuraminate 9-phosphate + phosphate (EC 2.5.1.57; RXN-9988)
   enzyme: N-acetylneuraminate 9-phosphate synthase [Mus musculus], encoded by Nans (Q99J77); located in cytosol
   enzyme: N-acetylneuraminate 9-phosphate synthase [Homo sapiens], encoded by NANS (Q9NR45)
   enzyme: N-acetylneuraminate 9-phosphate synthase, gene not recorded (protein N-acetylneuraminate 9-phosphate synthase subunit); cofactors: Mg2+, Mn2+, Fe2+, Ni2+; inhibited by 5,5'-dithio-bis-2-nitrobenzoate, N-ethylmaleimide
3. N-acetyl-β-neuraminate 9-phosphate + H2O => N-acetyl-β-neuraminate + phosphate (EC 3.1.3.29; RXN-9989)
   enzyme: N-acetylneuraminate-9-phosphate phosphatase [Homo sapiens], encoded by NANP (Q8TBE9); cofactors: Mg2+; inhibited by Ca2+, vanadate, N-acetylneuraminate
   enzyme: N-acetylneuraminate-9-phosphate phosphatase [Rattus norvegicus], encoded by Nanp (Q5M969); cofactors: Mg2+; inhibited by vanadate, Ca2+, N-acetylneuraminate; located in cytosol
4. N-acetyl-β-neuraminate + CTP => CMP-N-acetyl-β-neuraminate + diphosphate (EC 2.7.7.43; RXN-9990)
   enzyme: cytidine 5'-monophosphate N-acetylneuraminate synthetase [Mus musculus], encoded by Cmas (Q99KK2)
   enzyme: cytidine 5'-monophosphate N-acetylneuraminate synthetase [Escherichia coli K1], encoded by neuA (P13266); cofactors: Mg2+, Mn2+; located in cytosol
   enzyme: cytidine 5'-monophosphate N-acetylneuraminate synthetase [Rattus norvegicus], encoded by Cmas (P69060); cofactors: Mg2+, Mn2+, Ca2+, Co2+; activated by L-dithiothreitol, 2-mercaptoethanol; inhibited by ammonium sulfate, ATP (competitive), GTP (competitive), Cu2+, Fe2+, UTP (competitive), dTTP (competitive), CMP (competitive), 5,5'-dithio-bis-2-nitrobenzoate, CDP (competitive), p-hydroxymercuribenzoate, CMP-N-acetyl-β-neuraminate, Hg2+, Zn2+, N-ethylmaleimide
5. UDP-N-acetyl-α-D-glucosamine + H2O => N-acetyl-α-D-mannosamine + UDP + H+ (EC 3.2.1.183; RXN-9987)
   enzyme: UDP-N-acetylglucosamine 2-epimerase [Neisseria meningitidis], encoded by SiaA (Q79DN7)
   enzyme: UDP-N-acetylglucosamine 2-epimerase [Rattus norvegicus], encoded by Gne (O35826); inhibited by 2',3'-dialdehydo-UDP-α-D-N-acetylglucosamine, CMP-N-acetyl-β-neuraminate (allosteric)
   enzyme: UDP-N-acetylglucosamine 2-epimerase [Escherichia coli K1], encoded by neuC (Q47400)

Genes (10): nanK, Gne, Nans, NANS, NANP, Nanp, Cmas, neuA, SiaA, neuC

Identifier: PWY-6138
Synonyms: CMP-N-acetylneuraminic acid biosynthesis I (eukaryotes)
Pathway class: CMP-N-acetylneuraminate Biosynthesis
Part of: superpathway of CMP-sialic acids biosynthesis
Expected taxonomic range: Eukaryota
Key reactions: N-acetylneuraminate 9-phosphate synthase; N-acetylmannosamine kinase; UDP-N-acetylglucosamine 2-epimerase
References: PMID 11841250, 18258224, 12180977, 8755516, 17448495, 18275154, 9305887, 10447878, 16897172, 18568399, 18713811, 7841794, 16751642, 16262798, 18063573, 15888312, 18804026, 16923816

Summary:
General Background

Sialic acids are a family of polyhydroxylated α-keto acids that contain nine carbon atoms. Most sialic acids are derivatives of N-acetylneuraminate or 2-keto-3-deoxy-D-glycero-D-galacto-nononate (KDN). N-acetylneuraminate is the most common sialic acid in mammals (this pathway), while KDN is abundant in lower vertebrates (see pathway CMP-2-keto-3-deoxy-D-glycero-D-galacto-nononate biosynthesis). Their core structures can be modified at the hydroxyl groups, lactonized, or hydroxylated at the acetamido group, generating many derivatives. CMP-N-glycoloyl-β-neuraminate is a derivative of CMP-N-acetyl-β-neuraminate (see pathway CMP-N-glycoloylneuraminate biosynthesis). Reviewed in [PMID 15888312, 16897172, 18568399] and [PMID 11841250].

Sialic acids are found mainly in vertebrates and a few higher invertebrates (ascidians and echinoderms). These acidic sugars are usually the terminal sugar residue in the glycan chains of vertebrate glycoconjugates (mostly glycoproteins and glycolipids, but also proteoglycans and glycosylphosphatidylinositol anchors). They function in mediating cellular recognition and adhesion events for many important processes such as development, the immune and inflammatory responses, and oncogenesis. Sialic acid occurs rarely in invertebrates. Endogenous sialylation has been shown to occur in Drosophila, but details of sialic acid biosynthesis in this organism remain to be determined [PMID 18568399]. However, it is possible the sialic acids might be biosynthesized by other eukaryotes in a species and/or life cycle-dependent manner. In [PMID 7841794] and reviewed in [PMID 15888312, 16897172, 18568399] and [PMID 11841250].

Most bacteria do not biosynthesize sialic acids, but some pathogenic, or symbiotic bacteria biosynthesize sialic acids as a means of evading a host's immune system (see pathway CMP-N-acetylneuraminate biosynthesis II (bacteria)). The sialic acid is displayed on the bacterial cell surface (in capsular polysaccharides) in order to mimic mammalian cells. Pathogens that biosynthesize sialic acids include Neisseria meningitidis, Escherichia coli K1 and Campylobacter jejuni. In addition, the human gut symbiont Bacteroides thetaiotaomicron has been shown to synthesize 2-keto-3-deoxy-D-glycero-D-galacto-nononate [PMID 18804026] (see pathway CMP-2-keto-3-deoxy-D-glycero-D-galacto-nononate biosynthesis). Whether or not archaea contain sialic acids remains to be determined. Reviewed in [PMID 15888312, 16897172, 18568399] and [PMID 11841250]. Other sialic acid-like sugars biosynthesized by bacteria include the nonulosonic acids 5,7-diacetamido-3,5,7,9-tetradeoxy-L-glycero-α-L-manno-nonulosonate [PMID 16751642] (see pathway CMP-pseudaminate biosynthesis) and legionaminic acid [PMID 18275154].

Protists are thought to lack the ability to biosynthesize sialic acids although more genome data are needed to confirm this. Sialic acids have been thought to be absent in plants but some studies raise the possibility [PMID 18258224]. Fungi appear to lack any known sialic acid biosynthetic pathway, although strain-specific, or novel pathways could exist. Reviewed in [PMID 15888312, 16897172, 18568399] and [PMID 11841250]. Also see superpathway of CMP-sialic acids biosynthesis.

About This Pathway

In both animals (this pathway) and bacteria (see pathway CMP-N-acetylneuraminate biosynthesis II (bacteria)) N-acetylneuraminate biosynthesis begins with the conversion of UDP-N-acetyl-α-D-glucosamine to N-acetyl-β-D-mannosamine. This reaction involves both an inversion of stereochemistry at C-2 of the sugar moiety and hydrolysis of the glycosidic phosphate bond. In animals N-acetyl-β-D-mannosamine is then phosphorylated to its 6-phosphate derivative. Condensation with phosphoenolpyruvate then forms N-acetyl-β-neuraminate 9-phosphate, a distinctive biosynthetic step. After dephosphorylation to N-acetylneuraminate, CTP is used to generate the activated form of sialic acid, CMP-N-acetyl-β-neuraminate. This step is in contrast to activation of other vertebrate monosaccharides, the activated forms of which use uridine or guanine dinucleotides. The CMP-activated form is the sialic acid donor for glycoconjugates. In contrast, in the bacterial pathway N-acetyl-β-D-mannosamine is not phosphorylated, but is converted to N-acetylneuraminate directly by condensation with phosphoenolpyruvate. This is followed by formation of the activated form CMP-N-acetyl-β-neuraminate. Reviewed in [PMID 15888312, 16897172, 18568399] and [PMID 11841250].

In animal cells, N-acetylneuraminate is biosynthesized in the cytosol. However, its CMP derivative, CMP-N-acetyl-β-neuraminate, is formed in the nucleus, enters the cytosol and is then transported into the golgi apparatus by a golgi CMP-sialic acid transporter [PMID 18713811, 16923816, 8755516]. In the golgi lumen CMP-N-acetyl-β-neuraminate serves as a sialic acid donor for sialyltransferases in the formation of glycoconjugates. For examples of sialyltransferases see EC 2.4.99.1 through EC 2.4.99.11. CMP-N-acetyl-β-neuraminate can also be hydroxylated to CMP-N-glycoloyl-β-neuraminate by the cytidine monophosphate-N-acetylneuraminate hydroxylase system and transferred to glycoconjugates (as shown in the pathway link). Reviewed in [PMID 15888312, 16897172] and [PMID 18568399].

In mammals the first two reactions are catalyzed by a bifunctinal enzyme that catalyzes the rate-limiting steps in sialic acid biosynthesis. The supply of N-acetylneuraminate is regulated through feedback inhibition by CMP-N-acetyl-β-neuraminate [PMID 9305887]. Reviewed in [PMID 15888312, 16897172] and [PMID 18568399].
